Biosynthesis of fusarin C, dihydrofusarin C, fusarin D, epi-fusarin C in Fusarium verticillioides

Organism: Fusarium verticillioides (NCBI taxon 117187)
Biosynthetic class: NRPS, Type I; PKS, Type I (ketide length 7)
Locus: AY604568.1. Evidence linking the locus to the compound: Knock-out studies
Annotation: completeness unknown, quality questionable.

Compounds
fusarin C: C22H29NO5, 387.2046 Da; class Tetramate alkaloid, Linear polyketide; moieties epoxide, tetramic acid; SMILES C/C=C(/C)\C=C(/C)\C=C(/C)\C=C\C=C(/C)\C(=O)[C@@]12[C@@H](O1)[C@](NC2=O)(CCO)O; structure evidence: NMR [doi:10.1002/cbic.200400138]; database ids pubchem:15942871
dihydrofusarin C: C23H31NO7, 433.4950 Da; class Tetramate alkaloid, Linear polyketide; SMILES COC(=O)/C(=C/C)/C=C(\C)/C=C(\C)/C=C/C=C(\C)/C(=O)[C@H]1[C@@H](O)[C@@](O)(CCO)NC1=O; structure evidence: Experimental values match with authentic standard [doi:10.1016/j.chembiol.2013.07.004]
fusarin D: C23H29NO7, 431.4850 Da; class Tetramate alkaloid, Linear polyketide; SMILES COC(=O)C(=CC)/C=C(\C)/C=C(\C)/C=C/C=C(\C)/C(=O)[C@@]1(O)C2OCC[C@@]2(O)NC1=O; structure evidence: Experimental values match with authentic standard [doi:10.1016/j.chembiol.2013.07.004]
epi-fusarin C: C23H29NO7, 431.4850 Da; class Tetramate alkaloid, Linear polyketide; SMILES COC(=O)/C(=C/C)/C=C(\C)/C=C(\C)/C=C/C=C(\C)/C(=O)[C@]12OC1[C@](O)(CCO)NC2=O; structure evidence: Experimental values match with authentic standard [doi:10.1016/j.chembiol.2013.07.004]

Genes, in cluster order
fusA (AAT28740.1; 3733 aa, + strand): FUSS. predicted role: biosynthetic; domain order PKS_KS(Iterative-KS) - PKS_AT - PKS_DH - cMT - PKS_KR - PKS_PP - Condensation_LCL - AMP-binding - PP-binding - TD

References: PMID 15368570, doi:10.1002/cbic.200400138, doi:10.1016/j.chembiol.2013.07.004